Curated chemical-gene interactions, Comparative Toxicogenomics Database
Organism: Danio rerio

The compound results in decreased expression of mRNA:
- elavl3, fli1, gap43, got2a, gpx4b, hif1ab, mbpa, neurog1, notch1a, syn2a, tuba1b, wt1b (PMID 39982205)

The compound results in increased expression of mRNA:
- adora2b, mknk2b, scd (PMID 39982205)

Effects on cell and tissue processes:
- the compound affects embryonic body morphogenesis, in Embryo, Nonmammalian (PMID 39982205)
- [the compound affects embryonic body morphogenesis] which affects eye development, in Embryo, Nonmammalian, Eye (PMID 39982205)
- [the compound affects embryonic body morphogenesis] which affects head development, in Embryo, Nonmammalian, Head (PMID 39982205)
- [the compound affects embryonic body morphogenesis] which affects swimming, in Embryo, Nonmammalian (PMID 39982205)
- the compound affects liver morphogenesis, in Embryo, Nonmammalian, Liver (PMID 39982205)
- the compound results in decreased pigmentation, in Embryo, Nonmammalian (PMID 39982205)
- the compound affects pronephros morphogenesis, in Embryo, Nonmammalian, Pronephros (PMID 39982205)

Compound: 3-amino-9-ethylcarbazole (MeSH C020702)
